Organism: Homo sapiens
Source: UniProt family, family

Members (3):
1. GPM6A, GPM6B, PLP1

Category: Myelin proteolipid protein